Organism: Staphylococcus aureus (strain JH9)

Sub-pathway: (S)-dihydroorotate from bicarbonate
Step 1 of 3: Carbamoyl phosphate synthase large chain, gene carB (SaurJH9_1262), UniProt A5IS88, EC 6.3.4.16, 6.3.5.5
  hydrogencarbonate + L-glutamine + 2 ATP + H2O = carbamoyl phosphate + L-glutamate + 2 ADP + phosphate + 2 H(+) [RHEA:18633]
  hydrogencarbonate + NH4(+) + 2 ATP = carbamoyl phosphate + 2 ADP + phosphate + 2 H(+) [RHEA:18029]
  Cofactors: Mg(2+), Mn(2+)
  Function: Large subunit of the glutamine-dependent carbamoyl phosphate synthetase (CPSase). CPSase catalyzes the formation of carbamoyl phosphate from the ammonia moiety of glutamine, carbonate, and phosphate donated by ATP, constituting the first step of 2 biosynthetic pathways, one leading to arginine and/or urea and the other to pyrimidine nucleotides. The large subunit (synthetase) binds the substrates ammonia (free or transferred from glutamine from the small subunit), hydrogencarbonate and ATP and carries out an ATP-coupled ligase reaction, activating hydrogencarbonate by forming carboxy phosphate which reacts with ammonia to form carbamoyl phosphate.
  Evidence for the pathway: by sequence model
Step 2 of 3: Aspartate carbamoyltransferase catalytic subunit, gene pyrB (SaurJH9_1259), UniProt A5IS85, EC 2.1.3.2
  carbamoyl phosphate + L-aspartate = N-carbamoyl-L-aspartate + phosphate + H(+) [RHEA:20013]
  Evidence for the pathway: by sequence model

Pathway: UMP biosynthesis via de novo pathway (pyrimidine metabolism) in Staphylococcus aureus (strain JH9).
